# (GalNAc)1 (GlcNAc)3 (Man)5 (S)1
KEGG glycan G04489

Properties
- Mass: 1721.6
- Composition: (GalNAc)1 (GlcNAc)3 (Man)5 (S)1

Cross-references
- CCSD
- GlyTouCan: G45681QN
- JCGGDB: JCGG-STR010989
